MNXR182724: TrnRxn_cpd30634

Reaction: D,L-Malic Acid [side 1] = D,L-Malic Acid [side 2]
Mass and charge balanced. Transport between compartments.
Compounds:
- D,L-Malic Acid (MNXM507445; seedM:cpd30634)

The same reaction in each source database:
- ModelSEED rxn39116 (TrnRxn_cpd30634): D,L-Malic Acid [inside] = D,L-Malic Acid [outside]
